MNXR200491: reaction in the MetaNetX namespace

Reaction: a dermatan sulfate oligosaccharide with GalNAc at the non-reducing end = N-acetyl-beta-D-galactosamine + alpha-L-iduronic acid + sulfate
Not balanced or not checked.
Compounds:
- a dermatan sulfate oligosaccharide with GalNAc at the non-reducing end (MNXM1560220; metacycM:Dermatan-Sulfate-Oligosaccharides-II), C22H33N2O23S2, charge -3, SMILES CC(=O)N[C@H]1[C@H](O[C@H]2[C@H](O)[C@@H](O)[C@H](O[C@H]3[C@@H](OS(=O)(=O)[O-])[C@@H](CO)OC(O)[C@@H]3NC(C)=O)O[C@H]2C(=O)[O-])O[C@H](CO)[C@H](OS(=O)(=O)[O-])[C@@H]1O
- N-acetyl-beta-D-galactosamine (MNXM2543; chebi:28497), C8H15NO6, charge 0, SMILES CC(=O)N[C@@H]1[C@@H](O)[C@@H](O)[C@@H](CO)O[C@H]1O
- alpha-L-iduronic acid (MNXM3634; chebi:43394), C6H10O7, charge 0, SMILES O=C(O)[C@@H]1O[C@@H](O)[C@H](O)[C@@H](O)[C@@H]1O
- sulfate (MNXM58; chebi:16189), O4S, charge -2, SMILES O=S(=O)([O-])[O-]

The same reaction in each source database:
- MetaCyc RXN-24034: a dermatan sulfate oligosaccharide with GalNAc at the non-reducing end => N-acetyl-beta-D-galactosamine + alpha-L-idopyranuronate + sulfate
